5alpha-Cholesta-7,24-dien-3beta-ol (cpd03222) in ModelSEED biochemistry

formula C27H44O, charge 0, mass 384.0; SMILES CC(C)=CCC[C@@H](C)[C@H]1CC[C@H]2C3=CC[C@H]4C[C@@H](O)CC[C@]4(C)[C@H]3CC[C@]12C; InChIKey PKEPPDGGTSZLBL-SKCNUYALSA-N

Synonyms: (3beta,5alpha)-cholesta-7,24-dien-3-ol; cholesta-7,24-dien-3-ol

KEGG C05439; MetaCyc 5-ALPHA-CHOLESTA-724-DIEN-3-BETA-OL; ChEBI 16290; BiGG chlstol

Formed in:
- Zymosterol <=> 5alpha-Cholesta-7,24-dien-3beta-ol (rxn03281, EC 5.3.3.5)
- 7-Dehydrodesmosterol + AH2 <=> 5alpha-Cholesta-7,24-dien-3beta-ol + A (rxn06762)
- H+ + 24-dehydrolophenol + Demethylated-methyl-acceptors <=> 5alpha-Cholesta-7,24-dien-3beta-ol + Methylated-methyl-acceptors (rxn22212, EC 2.1.1.-)
- NADPH + H+ + 5alpha-cholesta-7,24-dien-3-one <=> NADP + 5alpha-Cholesta-7,24-dien-3beta-ol (rxn28205, EC 1.1.1.-)
- NADP + Lathosterol => NADPH + ADP + 5alpha-Cholesta-7,24-dien-3beta-ol (rxn31710, EC 1.3.1.72)
Consumed in:
- NADPH + H+ + 5alpha-Cholesta-7,24-dien-3beta-ol => NADP + Lathosterol (rxn03973, EC 1.3.1.72)
- NADH + O2 + 5alpha-Cholesta-7,24-dien-3beta-ol + FERRICYTOCHROME-B5 <=> H2O + NAD + 7-Dehydrodesmosterol + FERROCYTOCHROME-B5 (rxn22214, EC 1.3.3.-)
- O2 + H+ + 5alpha-Cholesta-7,24-dien-3beta-ol + NADH-P-OR-NOP <=> 2 H2O + 7-Dehydrodesmosterol + NAD-P-OR-NOP (rxn26882, EC 1.14.21.6)
- NADPH + H+ + 5alpha-Cholesta-7,24-dien-3beta-ol => NADP + Zymostenol (rxn31046)
- FAD + 5alpha-Cholesta-7,24-dien-3beta-ol <=> FADH2 + 7-Dehydrodesmosterol (rxn34597)
- NADPH + O2 + H+ + 5alpha-Cholesta-7,24-dien-3beta-ol => 2 H2O + NADP + 7-Dehydrodesmosterol (rxn37501, EC 1.14.21.6)
- NADH + O2 + H+ + 5alpha-Cholesta-7,24-dien-3beta-ol => 2 H2O + NAD + 7-Dehydrodesmosterol (rxn37502, EC 1.14.21.6)
- O2 + 2 H+ + 5alpha-Cholesta-7,24-dien-3beta-ol + 2 FERROCYTOCHROME-B5 <=> 2 H2O + 7-Dehydrodesmosterol + 2 FERRICYTOCHROME-B5 (rxn42628, EC 1.14.19.20)
- O2 + 2 H+ + 5alpha-Cholesta-7,24-dien-3beta-ol + 2 Fe(II)-[cytochrome b5] <=> 2 H2O + 7-Dehydrodesmosterol + 2 Fe(III)-[cytochrome b5] (rxn52415)